microRNA: hsa-miR-130b-5p
Species: Homo sapiens
Database: DIANA-TarBase

Experimentally supported targets (129):
ACTL6A, ADAR, ADD1, AGAP2, ALDH1L2, ALKBH8, AMD1, ANKRD11, ANKRD12, AP1G1, ARHGAP18, ARHGEF7, ASAP2, ATP11B, ATP2A3, ATP6V1B2, ATXN10, AZI2, BAZ1A, BICD1, CACYBP, CASK, CCNT1, CD59, CEACAM6,
CHD1, COX10, CPEB4, DDIT4, DDX17, DHRS3, DIAPH1, DIP2B, DYNC1H1, E2F5, EEF1G, ERBIN, FAT1, FBRS, FBXO32, FBXO34, FZD5, GJA1, GM2A, GNB5, GOLGA4, GOLGB1, HECTD1, HNRNPR, HSPA8,
INSIG2, IPCEF1, IRF9, ITPR3, ITSN2, KCTD2, KDM6A, KIF21A, KLF6, KLHL2, KMT2A, LEPR, LIN7C, LONP2, LRRC17, LSG1, MAP1LC3B2, MDM4, METTL15, MLEC, MRPS9, MRS2, MTERF2, MYOM1, NCOA3,
NIPAL2, NIPBL, PAGR1, PAX9, PHKB, PIK3CB, PIP5K1B, PNISR, POLD3, PPP1R12A, PSMD7, PSME3, QPRT, RABGAP1, RALGPS2, RANBP2, RAPGEF5, RBBP8, RNF111, RNF126, RNF213, RPAP2, RPL11, RPL36AL, SCAPER,
SERPINE1, SETD1A, SETD2, SF3B1, SLC6A5, SLK, SMC4, SP100, SP3, SPEN, SREK1, SRSF11, STAMBP, STIM2, STX7, SUGT1, SUN1, TAF3, TAOK1, TCEA3, TPR, TRIM44, TUT4, VPS13C, WDPCP,
WDR26, WDR75, ZMAT3, ZNF397
